Microarray and RNAi Analysis of P450s in Anopheles gambiae Male and Female Steroidogenic Tissues: CYP307A1 Is Required for Ecdysteroid Synthesis
Microarray and RNAi Analysis of P450s in Anopheles gambiae Male and Female Steroidogenic Tissues: CYP307A1 Is Required for Ecdysteroid Synthesis. Emilie Pondeville, et al. PLoS One. 2013;8(12):e79861. PMC3851169, F1

From cholesterol to 20-hydroxyecdysone, the active steroid hormone. Characterized steps: Nvd, neverland, Rieske-domain oxygenase; Phm, Phantom, CYP306A1, 25-hydroxylase; Dib, Disembodied, CYP302A1, 22-hydroxylase; Sad, Shadow, CYP315A1, 2-hydroxylase; Shd, Shade, CYP314A1, 20-hydroxylase. Chemical modifications are shown in red on molecules. Putative steps of the “black box”, from 7-dehydro-cholesterol to 5ß-ketodiol, are represented within the dark grey box. [O] indicates oxidative step that might be catalyzed by a CYP enzyme. Some steps could be catalyzed by shroud, spook (CYP307A1) or spookier (CYP307A2). 5ßR: 5ß-reductase. 3ßHSD: 3ß-hydroxysteroid-dehydrogenase. Modified from Lafont et al. .
